deoxynivalenol (part 4 of 5)
Sus scrofa, Comparative Toxicogenomics Database, MeSH C007262

- [Chloroquine co-treated with deoxynivalenol] results in decreased cellular metabolic process, in Hippocampus, Neurons, Cells, Cultured (PMID 32229166)
- [deoxynivalenol co-treated with Sirolimus] results in decreased cellular metabolic process, in Hippocampus, Neurons, Cells, Cultured (PMID 32229166)
- deoxynivalenol results in decreased cellular metabolic process, in Hippocampus, Neurons, Cells, Cultured (PMID 32229166)
- deoxynivalenol results in decreased cellular metabolic process, in Jejunum, Epithelial Cells, Cell Line (PMID 35381244, 37120089)
- deoxynivalenol results in decreased cellular metabolic process, in Pulmonary Alveoli, Macrophages, Cell Line (PMID 38763499)
- Melatonin inhibits the reaction [deoxynivalenol results in decreased cellular metabolic process], in Jejunum, Epithelial Cells, Cell Line (PMID 37120089)
- sodium arsenite promotes the reaction [deoxynivalenol results in decreased cellular metabolic process], in Jejunum, Epithelial Cells, Cell Line (PMID 35381244)
- deoxynivalenol affects creatinine metabolic process, in Jejunum, Enterocytes, Cell Line (PMID 37257635)
- [deoxynivalenol affects creatinine metabolic process] which affects the abundance of Creatinine, in Jejunum, Enterocytes, Cell Line (PMID 37257635)
- deoxynivalenol results in decreased cytochrome-c oxidase activity, in Spleen, Lymphocytes, Cells, Cultured, Mitochondria (PMID 32302720)
- deoxynivalenol affects cytosine metabolic process, in Jejunum, Enterocytes, Cell Line (PMID 37257635)
- [deoxynivalenol affects cytosine metabolic process] which affects the abundance of Cytosine, in Jejunum, Enterocytes, Cell Line (PMID 37257635)
- deoxynivalenol affects detection of oxidative stress, in Jejunum, Epithelial Cells, Cell Line (PMID 37120089)
- [deoxynivalenol affects detection of oxidative stress] which results in increased abundance of Malondialdehyde, in Jejunum, Epithelial Cells, Cell Line (PMID 37120089)
- Melatonin inhibits the reaction [[deoxynivalenol affects detection of oxidative stress] which results in increased abundance of Malondialdehyde], in Jejunum, Epithelial Cells, Cell Line (PMID 37120089)
- deoxynivalenol results in increased DNA methylation, in Oocytes (PMID 26988607)
- deoxynivalenol affects endoplasmic reticulum localization, in Blastocyst (PMID 38608924)
- deoxynivalenol results in decreased enterocyte differentiation, in Jejunum, Intestinal Mucosa, Cells, Cultured (PMID 30690062)
- 6-formylindolo(3,2-b)carbazole inhibits the reaction [sodium arsenite promotes the reaction [deoxynivalenol results in decreased epithelial cell-cell adhesion]], in Jejunum, Epithelial Cells, Cell Line (PMID 35381244)
- deoxynivalenol results in decreased epithelial cell-cell adhesion, in Jejunum, Epithelial Cells, Cell Line (PMID 35381244)
- sodium arsenite promotes the reaction [deoxynivalenol results in decreased epithelial cell-cell adhesion], in Jejunum, Epithelial Cells, Cell Line (PMID 35381244)
- deoxynivalenol results in decreased establishment of skin barrier, in Intestines, Jejunum, Enterocytes, Cell Line (PMID 37442268)
- GSK2656157 inhibits the reaction [deoxynivalenol results in decreased establishment of skin barrier], in Intestines, Jejunum, Enterocytes, Cell Line (PMID 37442268)
- Selenium analog inhibits the reaction [deoxynivalenol results in decreased establishment of skin barrier], in Intestines, Jejunum, Enterocytes, Cell Line (PMID 37442268)
- deoxynivalenol affects ethanolamine metabolic process, in Jejunum, Enterocytes, Cell Line (PMID 37257635)
- [deoxynivalenol affects ethanolamine metabolic process] which affects the abundance of Choline, in Jejunum, Enterocytes, Cell Line (PMID 37257635)
- deoxynivalenol affects fatty acid metabolic process, in Jejunum, Enterocytes, Cell Line (PMID 37257635)
- [deoxynivalenol affects fatty acid metabolic process] which affects the abundance of behenic acid, in Jejunum, Enterocytes, Cell Line (PMID 37257635)
- [deoxynivalenol affects fatty acid metabolic process] which affects the abundance of docosapentaenoic acid, in Jejunum, Enterocytes, Cell Line (PMID 37257635)
- [deoxynivalenol affects fatty acid metabolic process] which affects the abundance of hexadecanamide, in Jejunum, Enterocytes, Cell Line (PMID 37257635)
- [deoxynivalenol affects fatty acid metabolic process] which affects the abundance of hexadecenoic acid, in Jejunum, Enterocytes, Cell Line (PMID 37257635)
- [deoxynivalenol affects fatty acid metabolic process] which affects the abundance of Linoleic Acid, in Jejunum, Enterocytes, Cell Line (PMID 37257635)
- [deoxynivalenol affects fatty acid metabolic process] which affects the abundance of Linolenic Acids, in Jejunum, Enterocytes, Cell Line (PMID 37257635)
- [deoxynivalenol affects fatty acid metabolic process] which affects the abundance of Oleic Acid, in Jejunum, Enterocytes, Cell Line (PMID 37257635)
- [deoxynivalenol affects fatty acid metabolic process] which affects the abundance of oleylamide, in Jejunum, Enterocytes, Cell Line (PMID 37257635)
- [deoxynivalenol affects fatty acid metabolic process] which affects the abundance of Palmitic Acid, in Jejunum, Enterocytes, Cell Line (PMID 37257635)
- [deoxynivalenol affects fatty acid metabolic process] which affects the abundance of stearic acid, in Jejunum, Enterocytes, Cell Line (PMID 37257635)
- deoxynivalenol affects glycolytic process through glucose-6-phosphate, in Jejunum, Enterocytes, Cell Line (PMID 37257635)
- [deoxynivalenol affects glycolytic process through glucose-6-phosphate] which affects the abundance of Glucose-6-Phosphate, in Jejunum, Enterocytes, Cell Line (PMID 37257635)
- deoxynivalenol affects hexose metabolic process, in Jejunum, Enterocytes, Cell Line (PMID 37257635)
- [deoxynivalenol affects hexose metabolic process] which affects the abundance of Fructose, in Jejunum, Enterocytes, Cell Line (PMID 37257635)
- deoxynivalenol results in increased histone H3-K4 dimethylation, in Oocytes (PMID 26988607)
- deoxynivalenol promotes the reaction [Zearalenone results in increased host-mediated regulation of intestinal microbiota composition], in Cecum (PMID 32783910)
- deoxynivalenol results in increased host-mediated regulation of intestinal microbiota composition, in Cecum (PMID 32783910)
- Zearalenone promotes the reaction [deoxynivalenol results in increased host-mediated regulation of intestinal microbiota composition], in Cecum (PMID 32783910)
- deoxynivalenol affects hypoxanthine metabolic process, in Jejunum, Enterocytes, Cell Line (PMID 37257635)
- [deoxynivalenol affects hypoxanthine metabolic process] which affects the abundance of Hypoxanthine, in Jejunum, Enterocytes, Cell Line (PMID 37257635)
- deoxynivalenol results in increased immunoglobulin production involved in immunoglobulin-mediated immune response, in Serum (PMID 25701311)
- [deoxynivalenol co-treated with Lipopolysaccharides] promotes the reaction [fumonisin B1 results in decreased intestinal epithelial structure maintenance], in Intestinal Mucosa, Cell Line (PMID 30708112)
- [deoxynivalenol co-treated with Lipopolysaccharides] promotes the reaction [[fumonisin B1 results in decreased intestinal epithelial structure maintenance] which results in increased transepithelial transport], in Intestinal Mucosa, Cell Line (PMID 30708112)
- [deoxynivalenol co-treated with Lipopolysaccharides] results in decreased intestinal epithelial structure maintenance, in Intestinal Mucosa, Cell Line (PMID 30708112)
- [[deoxynivalenol co-treated with Lipopolysaccharides] results in decreased intestinal epithelial structure maintenance] which results in increased transepithelial transport, in Intestinal Mucosa, Cell Line (PMID 30708112)
- deoxynivalenol results in decreased intestinal epithelial structure maintenance, in Jejunum (PMID 36596350)
- deoxynivalenol results in decreased intestinal epithelial structure maintenance, in Duodenum (PMID 36596350)
- fumonisin B1 promotes the reaction [[deoxynivalenol co-treated with Lipopolysaccharides] results in decreased intestinal epithelial structure maintenance], in Intestinal Mucosa, Cell Line (PMID 30708112)
- fumonisin B1 promotes the reaction [[[deoxynivalenol co-treated with Lipopolysaccharides] results in decreased intestinal epithelial structure maintenance] which results in increased transepithelial transport], in Intestinal Mucosa, Cell Line (PMID 30708112)
- Pioglitazone inhibits the reaction [deoxynivalenol results in decreased intestinal epithelial structure maintenance], in Duodenum (PMID 36596350)
- Pioglitazone inhibits the reaction [deoxynivalenol results in decreased intestinal epithelial structure maintenance], in Jejunum (PMID 36596350)
- [Aflatoxin B1 co-treated with deoxynivalenol] results in increased lactate dehydrogenase activity, in Pulmonary Alveoli, Macrophages, Cell Line (PMID 38763499)
- deoxynivalenol results in increased lactate dehydrogenase activity, in Jejunum, Epithelial Cells, Cell Line (PMID 35381244)
- sodium arsenite promotes the reaction [deoxynivalenol results in increased lactate dehydrogenase activity], in Jejunum, Epithelial Cells, Cell Line (PMID 35381244)
- deoxynivalenol affects lactate metabolic process, in Jejunum, Enterocytes, Cell Line (PMID 37257635)
- [deoxynivalenol affects lactate metabolic process] which affects the abundance of Lactic Acid, in Jejunum, Enterocytes, Cell Line (PMID 37257635)
- Acetylcysteine inhibits the reaction [deoxynivalenol results in increased lipid catabolic process], in Kidney, Cell Line (PMID 29109043)
- Acetylcysteine inhibits the reaction [fumonisin B1 promotes the reaction [deoxynivalenol results in increased lipid catabolic process]], in Kidney, Cell Line (PMID 29109043)
- deoxynivalenol affects lipid catabolic process, in Spleen, Lymphocytes, Cells, Cultured (PMID 32302720)
- [deoxynivalenol affects lipid catabolic process] which results in increased abundance of Malondialdehyde, in Spleen, Lymphocytes, Cells, Cultured (PMID 32302720)
- deoxynivalenol promotes the reaction [fumonisin B1 results in increased lipid catabolic process], in Kidney, Cell Line (PMID 29109043)
- deoxynivalenol promotes the reaction [Zearalenone promotes the reaction [fumonisin B1 results in increased lipid catabolic process]], in Kidney, Cell Line (PMID 29109043)
- deoxynivalenol results in increased lipid catabolic process, in Kidney, Cell Line (PMID 29109043)
- fumonisin B1 promotes the reaction [deoxynivalenol promotes the reaction [Zearalenone results in increased lipid catabolic process]], in Kidney, Cell Line (PMID 29109043)
- fumonisin B1 promotes the reaction [deoxynivalenol results in increased lipid catabolic process], in Kidney, Cell Line (PMID 29109043)
- fumonisin B1 promotes the reaction [Zearalenone promotes the reaction [deoxynivalenol results in increased lipid catabolic process]], in Kidney, Cell Line (PMID 29109043)
- Zearalenone promotes the reaction [deoxynivalenol results in increased lipid catabolic process], in Kidney, Cell Line (PMID 29109043)
- deoxynivalenol results in decreased meiotic spindle organization, in Oocytes (PMID 26988607)
- deoxynivalenol results in increased membrane depolarization, in Jejunum, Epithelial Cells, Cell Line, Mitochondria (PMID 37120089)
- Melatonin inhibits the reaction [deoxynivalenol results in increased membrane depolarization], in Jejunum, Epithelial Cells, Cell Line, Mitochondria (PMID 37120089)
- deoxynivalenol results in increased mitochondrial fission, in Intestinal Mucosa, Cell Line (PMID 35307453)
- deoxynivalenol results in decreased morphogenesis of an epithelial sheet, in Jejunum, Intestinal Mucosa, Cells, Cultured (PMID 30690062)
- deoxynivalenol results in decreased NADH dehydrogenase (ubiquinone) activity, in Spleen, Lymphocytes, Cells, Cultured, Mitochondria (PMID 32302720)
- deoxynivalenol affects negative regulation by host of viral genome replication, in Pulmonary Alveoli, Macrophages, Cells, Cultured (PMID 24394488)
- deoxynivalenol results in increased negative regulation of autophagy, in Blastocyst (PMID 38608924)
- deoxynivalenol results in increased negative regulation of canonical Wnt signaling pathway, in Intestinal Mucosa, Cell Line (PMID 30690062)
- deoxynivalenol results in increased negative regulation of canonical Wnt signaling pathway, in Jejunum, Intestinal Mucosa, Cells, Cultured (PMID 30690062)
- deoxynivalenol results in increased negative regulation of canonical Wnt signaling pathway, in Jejunum (PMID 30690062)
- deoxynivalenol results in increased negative regulation of cell cycle G2/M phase transition, in Intestine, Small, Epithelial Cells, Cell Line (PMID 38104654)
- [deoxynivalenol co-treated with Lipopolysaccharides co-treated with fumonisin B1 metabolite] results in increased negative regulation of cell population proliferation, in Intestinal Mucosa, Cell Line (PMID 30708112)
- [deoxynivalenol co-treated with Lipopolysaccharides co-treated with fumonisin B1] results in increased negative regulation of cell population proliferation, in Intestinal Mucosa, Cell Line (PMID 30708112)
- deoxynivalenol results in increased negative regulation of cell population proliferation, in Intestinal Mucosa, Cell Line (PMID 30690062)
- [deoxynivalenol co-treated with Zearalenone] results in increased negative regulation of eating behavior (PMID 32783910)
- deoxynivalenol results in increased negative regulation of embryonic development, in Blastocyst (PMID 38608924)
- deoxynivalenol results in increased negative regulation of glutathione biosynthetic process, in Intestine, Small, Epithelial Cells, Cell Line (PMID 38104654)
- deoxynivalenol results in increased negative regulation of mitochondrial membrane potential, in Intestinal Mucosa, Cell Line (PMID 35307453)
- deoxynivalenol results in increased negative regulation of mitochondrial membrane potential, in Intestine, Small, Epithelial Cells, Cell Line (PMID 38104654)
- [deoxynivalenol co-treated with Zearalenone] results in increased negative regulation of multicellular organism growth, in Body Regions (PMID 32783910)
- deoxynivalenol results in increased negative regulation of small intestine smooth muscle contraction, in Ileum, Muscle, Smooth, Cell Line (PMID 38403181)
- deoxynivalenol affects pentose metabolic process, in Jejunum, Enterocytes, Cell Line (PMID 37257635)
- [deoxynivalenol affects pentose metabolic process] which affects the abundance of Xylulose, in Jejunum, Enterocytes, Cell Line (PMID 37257635)
- [deoxynivalenol co-treated with Lipopolysaccharides] results in increased positive regulation of apoptotic process, in Leukocytes, Mononuclear, Cells, Cultured (PMID 30708112)
- deoxynivalenol results in increased positive regulation of apoptotic process, in Oocytes (PMID 26988607)
- deoxynivalenol results in increased positive regulation of apoptotic process, in Liver (PMID 35314294)
- deoxynivalenol results in increased positive regulation of apoptotic process, in Intestines, Jejunum, Enterocytes, Cell Line (PMID 37442268)
- deoxynivalenol results in increased positive regulation of apoptotic process, in Intestine, Small, Epithelial Cells, Cell Line (PMID 38104654)
- deoxynivalenol results in increased positive regulation of apoptotic process, in Blastocyst (PMID 38608924)
- fumonisin B1 promotes the reaction [[deoxynivalenol co-treated with Lipopolysaccharides] results in increased positive regulation of apoptotic process], in Leukocytes, Mononuclear, Cells, Cultured (PMID 30708112)
- Selenium analog inhibits the reaction [deoxynivalenol results in increased positive regulation of apoptotic process], in Intestines, Jejunum, Enterocytes, Cell Line (PMID 37442268)
- ursodoxicoltaurine inhibits the reaction [deoxynivalenol results in increased positive regulation of apoptotic process], in Blastocyst (PMID 38608924)
- deoxynivalenol results in increased positive regulation of ATP biosynthetic process, in Intestine, Small, Epithelial Cells, Cell Line (PMID 38104654)
- deoxynivalenol results in increased positive regulation of autophagosome assembly, in Oocytes (PMID 26988607)
- deoxynivalenol results in increased positive regulation of calcium import into the mitochondrion, in Blastocyst, Mitochondria (PMID 38608924)
- deoxynivalenol results in increased positive regulation of cell death, in Intestines, Epithelial Cells, Cell Line (PMID 33817499)
- sodium metabisulfite inhibits the reaction [deoxynivalenol results in increased positive regulation of cell death], in Intestines, Epithelial Cells, Cell Line (PMID 33817499)
- deoxynivalenol affects positive regulation of cytokine production involved in inflammatory response, in Jejunum, Epithelial Cells, Cell Line (PMID 23688591)
- deoxynivalenol affects positive regulation of cytokine production involved in inflammatory response, in Pulmonary Alveoli, Macrophages, Cells, Cultured (PMID 24394488)
- deoxynivalenol results in increased positive regulation of cytosolic calcium ion concentration, in Intestines, Jejunum, Enterocytes, Cell Line (PMID 37442268)
- Selenium analog inhibits the reaction [deoxynivalenol results in increased positive regulation of cytosolic calcium ion concentration], in Intestines, Jejunum, Enterocytes, Cell Line (PMID 37442268)
- deoxynivalenol results in increased positive regulation of histone H3-K27 trimethylation, in Oocytes (PMID 26988607)
- [deoxynivalenol co-treated with Lipopolysaccharides] promotes the reaction [fumonisin B1 results in increased positive regulation of inflammatory response], in Intestinal Mucosa, Cell Line, Leukocytes, Mononuclear, Cells, Cultured (PMID 30708112)
- [deoxynivalenol co-treated with Lipopolysaccharides] results in increased positive regulation of inflammatory response, in Intestinal Mucosa, Cell Line, Leukocytes, Mononuclear, Cells, Cultured (PMID 30708112)
- deoxynivalenol results in increased positive regulation of inflammatory response, in Liver (PMID 35314294)
- fumonisin B1 promotes the reaction [[deoxynivalenol co-treated with Lipopolysaccharides] results in increased positive regulation of inflammatory response], in Intestinal Mucosa, Cell Line, Leukocytes, Mononuclear, Cells, Cultured (PMID 30708112)
- deoxynivalenol affects positive regulation of interferon-alpha production, in Pulmonary Alveoli, Macrophages, Cells, Cultured (PMID 24394488)
- deoxynivalenol affects positive regulation of interferon-beta production, in Pulmonary Alveoli, Macrophages, Cells, Cultured (PMID 24394488)
- deoxynivalenol affects positive regulation of interleukin-6 production, in Pulmonary Alveoli, Macrophages, Cells, Cultured (PMID 24394488)
- deoxynivalenol results in increased positive regulation of IRE1-mediated unfolded protein response, in Blastocyst (PMID 38608924)
- [deoxynivalenol results in increased positive regulation of IRE1-mediated unfolded protein response] which results in increased positive regulation of response to endoplasmic reticulum stress, in Blastocyst (PMID 38608924)
- deoxynivalenol results in increased positive regulation of lipid catabolic process, in Intestines, Jejunum, Enterocytes, Cell Line (PMID 37442268)
- deoxynivalenol results in increased positive regulation of lipid catabolic process, in Intestine, Small, Epithelial Cells, Cell Line (PMID 38104654)
- Selenium analog inhibits the reaction [deoxynivalenol results in increased positive regulation of lipid catabolic process], in Intestines, Jejunum, Enterocytes, Cell Line (PMID 37442268)
- deoxynivalenol results in decreased positive regulation of meiotic cell cycle phase transition, in Oocytes (PMID 26988607)
- deoxynivalenol results in decreased positive regulation of meiotic cell cycle process involved in oocyte maturation, in Oocytes (PMID 26988607)
- deoxynivalenol results in decreased positive regulation of multicellular organism growth, in Body Regions (PMID 25701311)
- [deoxynivalenol co-treated with fumonisin B1] results in increased positive regulation of NLRP3 inflammasome complex assembly, in Jejunum, Enterocytes, Cell Line (PMID 36309173)
- [deoxynivalenol co-treated with fumonisin B1] results in increased positive regulation of pyroptosis, in Jejunum, Enterocytes, Cell Line (PMID 36309173)
- deoxynivalenol results in increased positive regulation of reactive oxygen species biosynthetic process, in Intestines, Jejunum, Enterocytes, Cell Line (PMID 37442268)
- deoxynivalenol results in increased positive regulation of reactive oxygen species biosynthetic process, in Intestine, Small, Epithelial Cells, Cell Line (PMID 38104654)
- GSK2656157 inhibits the reaction [deoxynivalenol results in increased positive regulation of reactive oxygen species biosynthetic process], in Intestines, Jejunum, Enterocytes, Cell Line (PMID 37442268)
- Selenium analog inhibits the reaction [deoxynivalenol results in increased positive regulation of reactive oxygen species biosynthetic process], in Intestines, Jejunum, Enterocytes, Cell Line (PMID 37442268)
- deoxynivalenol affects positive regulation of tumor necrosis factor production, in Pulmonary Alveoli, Macrophages, Cells, Cultured (PMID 24394488)
- deoxynivalenol affects protein import into nucleus, in Jejunum, Epithelial Cells, Cell Line (PMID 35381244)
- [deoxynivalenol affects protein import into nucleus] which results in increased import of AHR protein, in Jejunum, Epithelial Cells, Cell Line (PMID 35381244)
- sodium arsenite promotes the reaction [[deoxynivalenol affects protein import into nucleus] which results in increased import of AHR protein], in Jejunum, Epithelial Cells, Cell Line (PMID 35381244)
- deoxynivalenol promotes the reaction [[Lipopolysaccharides results in increased protein lipidation] which results in increased lipidation of MAP1LC3B protein], in Jejunum, Enterocytes, Cell Line (PMID 32877744)
- deoxynivalenol affects pyruvate metabolic process, in Jejunum, Enterocytes, Cell Line (PMID 37257635)
- [deoxynivalenol affects pyruvate metabolic process] which affects the abundance of Pyruvic Acid, in Jejunum, Enterocytes, Cell Line (PMID 37257635)
- Acetylcysteine inhibits the reaction [deoxynivalenol promotes the reaction [fumonisin B1 results in increased reactive oxygen species biosynthetic process]], in Kidney, Cell Line (PMID 29109043)
- Acetylcysteine inhibits the reaction [deoxynivalenol results in increased reactive oxygen species biosynthetic process], in Kidney, Cell Line (PMID 29109043)
- deoxynivalenol promotes the reaction [fumonisin B1 results in increased reactive oxygen species biosynthetic process], in Kidney, Cell Line (PMID 29109043)
- deoxynivalenol results in increased reactive oxygen species biosynthetic process, in Kidney, Cell Line (PMID 29109043)
- [Zearalenone co-treated with deoxynivalenol co-treated with fumonisin B1] results in increased reactive oxygen species biosynthetic process, in Kidney, Cell Line (PMID 29109043)
- [Zearalenone co-treated with deoxynivalenol] results in increased reactive oxygen species biosynthetic process, in Kidney, Cell Line (PMID 29109043)
- deoxynivalenol affects reactive oxygen species metabolic process, in Spleen, Lymphocytes, Cells, Cultured, Intracellular Space (PMID 32302720)
- deoxynivalenol affects reactive oxygen species metabolic process, in Jejunum, Epithelial Cells, Cell Line, Intracellular Space (PMID 37120089)
- [deoxynivalenol affects reactive oxygen species metabolic process] which results in increased abundance of Reactive Oxygen Species, in Spleen, Lymphocytes, Cells, Cultured, Intracellular Space (PMID 32302720)
- [deoxynivalenol affects reactive oxygen species metabolic process] which results in increased abundance of Reactive Oxygen Species, in Jejunum, Epithelial Cells, Cell Line, Intracellular Space (PMID 37120089)
- Melatonin inhibits the reaction [[deoxynivalenol affects reactive oxygen species metabolic process] which results in increased abundance of Reactive Oxygen Species], in Jejunum, Epithelial Cells, Cell Line, Intracellular Space (PMID 37120089)
- deoxynivalenol affects regulation of apoptotic process, in Pulmonary Alveoli, Macrophages, Cells, Cultured (PMID 24394488)
- deoxynivalenol affects regulation of cellular metabolic process, in Intestinal Mucosa, Cell Line (PMID 35307453)
- [deoxynivalenol affects regulation of cellular metabolic process] which affects the abundance of Lysophosphatidylcholines, in Intestinal Mucosa, Cell Line (PMID 35307453)
- [deoxynivalenol affects regulation of cellular metabolic process] which affects the abundance of Phosphatidylcholines, in Intestinal Mucosa, Cell Line (PMID 35307453)
- [deoxynivalenol affects regulation of cellular metabolic process] which affects the abundance of Phosphatidylserines, in Intestinal Mucosa, Cell Line (PMID 35307453)
- [deoxynivalenol affects regulation of cellular metabolic process] which results in decreased abundance of 11-hydroxyprogesterone 11-glucuronide, in Intestinal Mucosa, Cell Line (PMID 35307453)
- [deoxynivalenol affects regulation of cellular metabolic process] which results in decreased abundance of 12-keto-5,8,11,13-eicosatetraenoic acid, in Intestinal Mucosa, Cell Line (PMID 35307453)
- [deoxynivalenol affects regulation of cellular metabolic process] which results in decreased abundance of 14,15-dihydroxyeicosatrienoic acid, in Intestinal Mucosa, Cell Line (PMID 35307453)
- [deoxynivalenol affects regulation of cellular metabolic process] which results in decreased abundance of 25-hydroxyvitamin D2-25-glucuronide, in Intestinal Mucosa, Cell Line (PMID 35307453)
- [deoxynivalenol affects regulation of cellular metabolic process] which results in decreased abundance of 2-hydroxydocosanoic acid, in Intestinal Mucosa, Cell Line (PMID 35307453)
- [deoxynivalenol affects regulation of cellular metabolic process] which results in decreased abundance of 2-hydroxyhexadecanoic acid, in Intestinal Mucosa, Cell Line (PMID 35307453)
- [deoxynivalenol affects regulation of cellular metabolic process] which results in decreased abundance of 3-acetylpanaxydol, in Intestinal Mucosa, Cell Line (PMID 35307453)
- [deoxynivalenol affects regulation of cellular metabolic process] which results in decreased abundance of 3 beta,15 beta,17 alpha-trihydroxy-5-pregnen-20-one, in Intestinal Mucosa, Cell Line (PMID 35307453)
- [deoxynivalenol affects regulation of cellular metabolic process] which results in decreased abundance of 4-decenoic acid, in Intestinal Mucosa, Cell Line (PMID 35307453)
- [deoxynivalenol affects regulation of cellular metabolic process] which results in decreased abundance of 6 beta-hydroxynaltrexone, in Intestinal Mucosa, Cell Line (PMID 35307453)
- [deoxynivalenol affects regulation of cellular metabolic process] which results in decreased abundance of 6-hydroxybudesonide, in Intestinal Mucosa, Cell Line (PMID 35307453)
- [deoxynivalenol affects regulation of cellular metabolic process] which results in decreased abundance of 7-methylguanosine 5'-diphosphate, in Intestinal Mucosa, Cell Line (PMID 35307453)
- [deoxynivalenol affects regulation of cellular metabolic process] which results in decreased abundance of 8-oxo-7,8-dihydro-2'-deoxyguanosine-5'-monophosphate, in Intestinal Mucosa, Cell Line (PMID 35307453)
- [deoxynivalenol affects regulation of cellular metabolic process] which results in decreased abundance of Adenosine Triphosphate, in Intestinal Mucosa, Cell Line (PMID 35307453)
- [deoxynivalenol affects regulation of cellular metabolic process] which results in decreased abundance of adrenic acid, in Intestinal Mucosa, Cell Line (PMID 35307453)
- [deoxynivalenol affects regulation of cellular metabolic process] which results in decreased abundance of Arginine, in Intestinal Mucosa, Cell Line (PMID 35307453)
- [deoxynivalenol affects regulation of cellular metabolic process] which results in decreased abundance of aspartyl-phenylalanine, in Intestinal Mucosa, Cell Line (PMID 35307453)
- [deoxynivalenol affects regulation of cellular metabolic process] which results in decreased abundance of ceanothic acid, in Intestinal Mucosa, Cell Line (PMID 35307453)
- [deoxynivalenol affects regulation of cellular metabolic process] which results in decreased abundance of celastrol, in Intestinal Mucosa, Cell Line (PMID 35307453)
